Operon: ybjJI
Species: Escherichia coli K-12 MG1655
Database: RegulonDB 14.5
Location: 885316-887339, reverse strand
Promoter sequences: the transcription start is the capital letter

Genes in order:
1. ybjJ (b0845): inner membrane protein YbjJ
2. ybjI (b0844): 5-amino-6-(5-phospho-D-ribitylamino)uracil phosphatase

Transcription units:
- ybjJ, ybjI; repressed by RcdA. Weak evidence.
